Inter-individual mRNA expression variances in the mitogen-activated protein kinase (MAPK) signaling pathway in rheumatoid arthritis (RA) compared with normal control (NC)
Identification of intra-group, inter-individual, and gene-specific variances in mRNA expression profiles in the rheumatoid arthritis synovial membrane. René Huber, et al. Arthritis Res Ther. 2008;10(4):R98-R98. PMC2575612, F4

Inter-individual mRNA expression variances in the mitogen-activated protein kinase (MAPK) signaling pathway in rheumatoid arthritis (RA) compared with normal control (NC). The graph shows genes affected by significant intra-group inter-individual mRNA expression variances in RA compared with NC (P ≤ 0.05; Bonferroni/Holm corrected Brown-Forsythe version of the Levene test; labeled in red) in the Kyoto Encyclopedia of Genes and Genomes (KEGG) MAPK signaling pathway. Among the three MAPK family sub-pathways, the classical and the c-jun kinase (JNK)/p38 MAPK sub-pathways were significantly affected by gene expression variances (P ≤ 0.15, χ2 test; indicated in red). MAPK-regulated cellular processes with potential influence on or relevance for RA pathogenesis (for example, proliferation, inflammation, and anti-apoptosis) are labeled in blue.

Text mining of the figure suggests these Homo sapiens genes: DAO, MPI, POR, MOK, 100187907, MKKS
Text mining of the figure suggests these Mus musculus genes: Dao, Mpi, Por, Rsl1, Mok, Mkks
